MNXR133745: leukotriene-B4 20-monooxygenase

Reaction: leukotriene B4 + H(+) + O2 + NADPH = 19-hydroxy-leukotriene B4 + NADP(+) + H2O
Mass and charge balanced.
EC numbers: 1.14.14.94 (leukotriene-B4 20-monooxygenase)

The same reaction in each source database:
- SABIO-RK 8182: H+ + NADPH + O2 + Leukotriene B4 = H2O + NADP+ + 19-OH-Leukotriene B4
